Organism: Bacillus cereus (strain ATCC 10987 / NRS 248)

Sub-pathway: L-alanine and anthranilate from L-kynurenine
Step 1 of 1: Kynureninase, gene kynU (BCE_2787), UniProt Q736W3, EC 3.7.1.3
  L-kynurenine + H2O = anthranilate + L-alanine + H(+) [RHEA:16813]
  3-hydroxy-L-kynurenine + H2O = 3-hydroxyanthranilate + L-alanine + H(+) [RHEA:25143]
  Cofactors: pyridoxal 5'-phosphate
  Function: Catalyzes the cleavage of L-kynurenine (L-Kyn) and L-3-hydroxykynurenine (L-3OHKyn) into anthranilic acid (AA) and 3-hydroxyanthranilic acid (3-OHAA), respectively.
  Evidence for the pathway: by sequence model

Pathway: L-kynurenine degradation (amino-acid degradation) in Bacillus cereus (strain ATCC 10987 / NRS 248).
